Riboflavin biosynthesis in Clostridium botulinum (strain 657 / Type Ba4)

Class: Cofactor biosynthesis

Sub-pathway: riboflavin from 2-hydroxy-3-oxobutyl phosphate and 5-amino-6-(D-ribitylamino)uracil
Step 1 of 2: 6,7-dimethyl-8-ribityllumazine synthase, gene ribH (CLJ_B3117), UniProt C3L2U0, EC 2.5.1.78
  (2S)-2-hydroxy-3-oxobutyl phosphate + 5-amino-6-(D-ribitylamino)uracil = 6,7-dimethyl-8-(1-D-ribityl)lumazine + phosphate + 2 H2O + H(+) [RHEA:26152]
  Function: Catalyzes the formation of 6,7-dimethyl-8-ribityllumazine by condensation of 5-amino-6-(D-ribitylamino)uracil with 3,4-dihydroxy-2-butanone 4-phosphate. This is the penultimate step in the biosynthesis of riboflavin.
  Evidence for the pathway: by sequence model
